Target: CYP24A1
Organism: Homo sapiens
Identifier: Q07973
Protein name: 1,25-dihydroxyvitamin D(3) 24-hydroxylase, mitochondrial

Regulation collected from pathway and interaction resources:
Signalling regulators without a cited paper, each activates CYP24A1: NR1I2 [Wang]
VDR (Vitamin D3 receptor) activates (majority of sources) or inhibits CYP24A1 [DoRothEA-A, ExTRI, HTRI, HTRIdb, IntAct, NTNU.Curated, PAZAR, ReMap, SIGNOR, TRRUST, DoRothEA confidence A; PMID 15601867, 15647825, 17130524, 17339334, 17368189, 17585873, 18726998, 19244278, 19429444, 19502595, 20398752, 20440542, 21763285, 21917910, 23463632, 27728806, 7632726, 7829502, 9687155]
NR1I2 (Nuclear receptor subfamily 1 group I member 2) induces transcription of CYP24A1 [ExTRI, NTNU.Curated; PMID 15630458, 17585873, 18981260]
NR1I3 (Nuclear receptor subfamily 1 group I member 3) induces transcription of CYP24A1 [ExTRI, GEREDB, NTNU.Curated; PMID 17585873, 18981260]
CTNNB1 (Catenin beta-1) induces transcription of CYP24A1 [TFactS; PMID 12782598]
ETS1 (Protein C-ets-1) induces transcription of CYP24A1 [ExTRI, NTNU.Curated, TFactS; PMID 12048211]
RXRA (Retinoic acid receptor RXR-alpha) induces transcription of CYP24A1 [IntAct; PMID 27728806]
SNAI2 (Zinc finger protein SNAI2) represses transcription of CYP24A1 [ExTRI, GEREDB, NTNU.Curated; PMID 19502595]
Transcription factors without a cited paper, each regulates transcription of CYP24A1: TP53 [IntAct, PAZAR, DoRothEA confidence A]
hsa-miR-125b targets the mRNA of CYP24A1 [miRTarBase; PMID 19570947]

Intercellular roles and location: intracellular, receptor